# CBF3 complex
Organism: Saccharomyces cerevisiae S288C
Source: CYC2008 curated catalogue

Subunits:
- CBF2
- CEP3
- CTF13
- SKP1

Method: Co-purification
References: PMID 10352012